Regulatory mechanisms of CD47 expression.Regulators of CD47 expression in cancer cells includes cytokines, oncogenes, microRNAs as well as enzymes
Regulation of CD47 expression in cancer cells. Can-Yu Huang, et al. Transl Oncol. 2020 Dec;13(12):100862. PMC7494507, F2

The regulatory mechanisms of CD47 expression.Regulators of CD47 expression in cancer cells includes cytokines, oncogenes, microRNAs as well as enzymes. IL-6 induces the expression of CD47 through activating STAT3 signaling pathway. Both TNF-α and IL-1β stimulate the expression of CD47 at the transcriptional level, which are mediated by the activation of NF-κB pathway and the increased binding of NF-κB to the CD47 promoter. IFN-γ increased the expression of CD47 and the specific mechanism need to be further confirmed. HIF-1, which is induced by hypoxia conditions, directly binds to CD47 promoter to increase the transcriptional expression of CD47. MYC directly binds to the CD47 promoter to transcriptionally up-regulate the expression of CD47. miR-708, miR-192, miR-222, miR-133a, miR-155 miR-200a and miR-340 suppress CD47 expression by directly targeting the 3′-UTR of CD47 mRNA. QPCTL modifies the N-terminal pyroglutamate formation of CD47 protein at the post-translational modification level, thereby influencing the binding of CD47-SIRPα. The solid arrows indicated that identified mechanism and dashed arrows indicated that inferred mechanism.

Candidate Homo sapiens genes, from OCR of the figure and alias matching: IL16, SIRPA, CD47, MYC, QPCTL, STAT3
